NSD1 (Homo sapiens): relations recorded in Comparative Toxicogenomics Database
Pathway Commons computed the links between genes from records about chemicals. Many just mean that two genes share a chemical or a treatment in the cited papers.

NSD1 has its expression controlled by PPARA [PMID 19710929].
NSD1 has its state changed by ADIPOQ [PMID 19081562, 29389661, 32088792]; AKR1C3 [PMID 19010312, 20036328, 29389661, 32088792]; AQP7 [PMID 11972053, 32406909]; AQP9 [PMID 11972053, 19341753, 32406909]; AS3MT [PMID 28537708, 32406909]; BMP15 [PMID 22366471, 29389661, 32088792]; BMP2 [PMID 23313114, 29389661, 32088792]; CGA [PMID 19501113, 20378682, 22451503, 29389661, 32088792]; CGB3 [PMID 8263139, 18191855, 19368227, 20130263, 22429990, 22461451 and 3 more]; CGB5 [PMID 8263139, 18191855, 19368227, 20130263, 22429990, 22461451 and 3 more]; CGB8 [PMID 8263139, 18191855, 19368227, 20130263, 22429990, 22461451 and 3 more]; COMT [PMID 15288375, 29389661, 32088792]; CTSL [PMID 23968587, 32406909]; CYP19A1 [PMID 9435150, 16024248, 16030167, 16054388, 16569475, 21259292 and 5 more]; CYP1A1 [PMID 29389661, 31374317, 32088792]; CYP2C19 [PMID 9714305, 29389661, 32088792]; ESR1 [PMID 16061840, 29389661, 32088792]; ESRRA [PMID 20351196, 29389661, 32088792]; FGF8 [PMID 29389661, 32088792]; FGF9 [PMID 22798350, 29389661, 32088792]; FSHB [PMID 8263139, 17028438, 18535249, 19081562, 19501113, 22067323 and 13 more]; GDF9 [PMID 22366471, 29389661, 32088792]; GSTO1 [PMID 16930657, 32406909]; HSD17B1 [PMID 16054388, 18855374, 29389661, 32088792]; HSD17B12 [PMID 16166196, 17280614, 17641292, 29389661, 32088792].
NSD1 has its state changed by HSD17B2 [PMID 16054388, 29389661, 32088792]; HSD17B4 [PMID 16054388, 29389661, 32088792]; HSD17B7 [PMID 16054388, 29389661, 32088792]; IGF1 [PMID 17656051, 19081562, 21239528, 21315524, 22798350, 23152920 and 3 more]; IGF2 [PMID 24055520, 29389661, 32088792]; LHB [PMID 8263139, 19394185, 23433069, 29389661, 32088792]; NAMPT [PMID 23315983, 29389661, 32088792]; PNP [PMID 12928150, 19248796, 32406909]; PRL [PMID 2943108, 12650681, 29389661, 32088792]; SLCO1B1 [PMID 16479312, 32406909]; SULT1E1 [PMID 29389661, 32088792]; TGFB1 [PMID 18635743, 29389661, 32088792]; TNF [PMID 16030167, 29389661, 32088792].
NSD1 is affected by 17beta-estradiol [PMID 29389661, 32088792]; CGP 52608 [PMID 28238834]; FR900359 [PMID 37730182]; N(alpha)-methyl-L-tryptophan [PMID 31054353]; acrolein [PMID 32699268]; alpha-pinene [PMID 32699268]; arsenite(3-) [PMID 32406909]; benzo[a]pyrene [PMID 27901495]; bisphenol A [PMID 28751236, 29389661, 31610501]; cisplatin [PMID 27594783]; coumarin [PMID 35688186]; crocidolite asbestos [PMID 17331233]; diethylstilbestrol [PMID 36621641]; formaldehyde [PMID 23649840]; lead(0) [PMID 28903495]; ozone [PMID 32699268]; perfluorooctanoic acid [PMID 23978341]; pirinixic acid [PMID 19710929]; trichostatin A [PMID 28542535]; valproic acid [PMID 19136453, 23179753, 24383497, 25979313, 28001369, 29154799]; volatile organic compound [PMID 32699268].
NSD1 is in a complex with AR; ESR1; G3BP1; RORA.